MFS transporter, NAG-T family, unc-93 homolog A
KEGG ortholog K28755
Symbol: UNC93A

[Genes in model organisms]
* Homo sapiens (human): UNC93A
* Drosophila melanogaster (fruit fly): CG2121, CG3078, CG4928
* Arabidopsis thaliana (thale cress): AT3G09470
* Rattus norvegicus (rat): Unc93a
* Oryza sativa japonica (Japanese rice): 4352555
